17beta-estradiol (Homo sapiens): relations recorded in HumanCyc
The pairs below are inferred automatically from reactions and complexes. Any citations are for those, not for the pair itself.

17beta-estradiol is used to produce estrone [PMID 8099587, 9783542, 12697717, 12943747, 17067289, 19027824 and 3 more].